Organism: Homo sapiens

Subunits:
Disintegrin and metalloproteinase domain-containing protein 12 (ADAM12, UniProt O43184), EC 3.4.24.-. Involved in skeletal muscle regeneration, specifically at the onset of cell fusion. Also involved in macrophage-derived giant cells (MGC) and osteoclast formation from mononuclear precursors (By similarity).
Integrin alpha-9 (ITGA9, UniProt Q13797). Integrin alpha-9/beta-1 (ITGA9:ITGB1) is a receptor for VCAM1, cytotactin and osteopontin. It recognizes the sequence A-E-I-D-G-I-E-L in cytotactin.
Integrin beta-1 (ITGB1, UniProt P05556)

Enzyme or complex: ITGA9-ITGB1-ADAM12 complex